Ortholog: galactofuranose transport system permease protein
KEGG ortholog K23509
Symbol: ytfT, yjfF

Pathways
* ABC transporters (map02010)

Functional classification
* KEGG Orthology (KO) > Brite Hierarchies > Protein families: signaling and cellular processes > Transporters
* Transporters > ABC transporters, prokaryotic type > Saccharide, polyol, and lipid transporters > Galactofuranose transporter

Genes in model organisms
* Escherichia coli K-12 MG1655: ytfT, yjfF

Cross-references
* COG: COG1172
* TC: 3.A.1.2.14 3.A.1.2.23 3.A.1.2.25

References
* Horler RS et al. Furanose-specific sugar transport: characterization of a bacterial galactofuranose-binding protein. J Biol Chem 284:31156-63 (2009) doi:10.1074/jbc.M109.054296
